Organism: Mus musculus
Source: miRTarBase
Content: experimentally tested microRNA to target interactions; genes are those of the organism named

Weak evidence from HITS-CLIP聽, PMID 24038734 (1):
Wars1

microRNA: hsa-miR-4305
